Drug: Ramelteon (JAN/USAN/INN)
KEGG drug D02689
Also called: Rozerem (TN)

Properties:
Formula: C16H21NO2
Exact mass: 259.1572
Mol weight: 259.34

Efficacy:
Hypnotic, Melatonin receptor agonist

Diseases:
Insomnia

Targets:
MTNR1

Pathways of the targets:
Neuroactive ligand-receptor interaction (hsa04080)
Circadian entrainment (hsa04713)

Metabolism:
Enzyme: CYP1A2

Class:
Neuropsychiatric agent
DG01589  Melatonin receptor agonist
DG03202  Hypnotic
Metabolizing enzyme substrate
DG01892  CYP1A2 substrate

Classification:
Anatomical Therapeutic Chemical (ATC) classification > N NERVOUS SYSTEM > N05 PSYCHOLEPTICS > N05C HYPNOTICS AND SEDATIVES > N05CH Melatonin receptor agonists > N05CH02 Ramelteon
USP drug classification > Sleep Disorder Agents > Sleep Promoting Agents > Melatonin Receptor Agonists > Ramelteon
Therapeutic category of drugs in Japan > 1  Agents affecting nervous system and sensory organs > 11  Agents affecting central nervous system > 119  Miscellaneous > 1190  Miscellaneous
Drug groups > Neuropsychiatric agent > DG01589  Melatonin receptor agonist
Drug groups > Neuropsychiatric agent > DG03202  Hypnotic
Drug groups > Metabolizing enzyme substrate > DG01892  CYP1A2 substrate
Drug classes > Neuropsychiatric agent > DG03202  Hypnotic
Target-based classification of drugs > G Protein-coupled receptors > Rhodopsin family > Melatonin > MTNR1
New drug approvals in the USA [br08319.html] > New molecular entities and new therapeutic biological products
New drug approvals in Japan [br08318.html] > Drugs with new active ingredients
New drug approvals in the USA, Europe and Japan [br08328.html] > Approval dates by FDA, EMA and PMDA
Drug metabolizing enzymes and transporters [br08309.html] > Drug metabolizing enzymes

Comment:
Treatment of sleep disorders
Therapeutic category: 1190
ATC code: N05CH02
Product: D02689<JP/US>

Cross-references:
CAS: 196597-26-9
PubChem: 17396858
PDB-CCD: JEV[PDBj]
LigandBox: D02689
